Regulator: PDLIM1 (PDZ and LIM domain 1)
Species: Homo sapiens
Database: CollecTRI2
Regulator class: transcription cofactor
Content: signed links from curated resources and from text mining of abstracts (ExTRI2); counts in brackets are statements of an increase or a decrease

Activated targets (4):
- RELA (RELA proto-oncogene, NF-kB subunit): ExTRI2; PMID 29463607
- CDC42 (cell division cycle 42): ExTRI2; PMID 24662836
- CTCF (CCCTC-binding factor): ExTRI2; PMID 37414929
- RHOA (ras homolog family member A): ExTRI2; PMID 21680739

Repressed targets (12):
- CCND1 (cyclin D1): ExTRI2; PMID 37212284
- CTNNB1 (catenin beta 1): ExTRI2; PMID 26701804
- RUNX2 (RUNX family transcription factor 2): ExTRI2; PMID 37212284
- LEF1 (lymphoid enhancer binding factor 1): ExTRI2; PMID 37212284
- YAP1 (Yes1 associated transcriptional regulator): ExTRI2 (2 up, 1 down); PMID 35836803
- WNT3A (Wnt family member 3A): ExTRI2 (1 up, 3 down); PMID 37037887
- SPP1 (secreted phosphoprotein 1): ExTRI2; PMID 37212284
- AXIN2 (axin 2): ExTRI2; PMID 37212284
- SOX9 (SRY-box transcription factor 9): ExTRI2; PMID 37212284
- BGLAP (bone gamma-carboxyglutamate protein): ExTRI2; PMID 37212284
- COL1A1 (collagen type I alpha 1 chain): ExTRI2; PMID 37212284
- TCF7 (transcription factor 7): ExTRI2; PMID 37212284
